Pathway: lipoprotein biosynthesis (diacylglyceryl transfer)
Organism: Staphylococcus aureus (strain Newman)

Class: Protein modification

Member: Phosphatidylglycerol--prolipoprotein diacylglyceryl transferase, gene lgt (NWMN_0729), UniProt A6QF69, EC 2.5.1.145
  L-cysteinyl-[prolipoprotein] + a 1,2-diacyl-sn-glycero-3-phospho-(1'-sn-glycerol) = an S-1,2-diacyl-sn-glyceryl-L-cysteinyl-[prolipoprotein] + sn-glycerol 1-phosphate + H(+) [RHEA:56712]
  Location: Cell membrane; Multi-pass membrane protein
  Evidence for the pathway: by sequence model
